MNXR196899: reaction in the MetaNetX namespace

Reaction: S-adenosyl-L-homocysteine (MNXM1102167) + ovothiol A (MNXM1368290) + H(+) (MNXM1) = mercaptohistidine (MNXM1363708) + S-adenosyl-L-methionine (MNXM1363767)
Mass and charge balanced.
EC numbers: 2.1.1

The same reaction in each source database:
- MetaCyc RXN-15847: S-adenosyl-L-methionine + mercaptohistidine => ovothiol + S-adenosyl-L-homocysteine + H+
